bicalutamide
Danio rerio, Comparative Toxicogenomics Database, MeSH C053541

Interactions in context:
- bicalutamide inhibits the reaction [[6-fluorotestosterone co-treated with Norgestrel] binds to and results in increased activity of AR protein] (PMID 33049310)
- bicalutamide binds to and results in increased activity of ESR2B protein (PMID 33049310)
- bicalutamide binds to and results in increased activity of THRB protein (PMID 33049310)
